Glycine and serine and threonine metabolism in Clostridium acetobutylicum ATCC 824
Subsystem of OptFlux repository model iCAC490, a genome-scale metabolic model of Clostridium acetobutylicum ATCC 824. It holds 11 reactions and 11 genes.

reaction | equation | compartment | EC | gene rule | PMID
ATP:L-aspartate 4-phosphotransferase | ATP + L-Aspartate + 0.19 H+ <-> ADP + 4-Phospho-L-aspartate | cytoplasm | 2.7.2.4 | CAC0278|CAC1810 | -
L-Aspartate-4-semialdehyde:NADP+ oxidoreductase (phosphorylating) | NADP+ + Orthophosphate + L-Aspartate 4-semialdehyde <-> NADPH + 1.28 H+ + 4-Phospho-L-aspartate | cytoplasm | 1.2.1.11 | CAC0022|CAC0568 | -
O-phospho-L-serine phosphohydrolase | H2O + 0.27 H+ + O-Phospho-L-serine <-> Orthophosphate + L-Serine | cytoplasm | 3.1.3.3 | Unassigned | -
L-serine ammonia-lyase | L-Serine + 0.98 H+ -> NH3 + Pyruvate | cytoplasm | 4.3.1.17, 4.3.1.19 | CAC0673|CAC0674 | -
D-Glycerate:NAD+ 2-oxidoreductase | NADH + H+ + Hydroxypyruvate -> NAD+ + D-Glycerate | cytoplasm | 1.1.1.26, 1.1.1.29, 1.1.1.81 | CAC2945 | -
3-Phospho-D-glycerate:NAD+ 2-oxidoreductase | NAD+ + 3-Phospho-D-glycerate <-> NADH + 1.1 H+ + 3-Phosphonooxypyruvate | cytoplasm | 1.1.1.95 | CAC0015|CAC0089 | -
ATP:L-homoserine O-phosphotransferase | ATP + L-Homoserine <-> ADP + 0.56 H+ + O-Phospho-L-homoserine | cytoplasm | 2.7.1.39 | CAC1235 | -
O-phospho-L-homoserine phosphate-lyase (adding | H2O + 0.04 H+ + O-Phospho-L-homoserine <-> Orthophosphate + L-Threonine | cytoplasm | 4.2.3.1 | CAC0999 | -
L-threonine acetaldehyde-lyase (glycine-forming) | L-Threonine -> Glycine + Acetaldehyde | cytoplasm | 4.1.2.5 | CAC3420 | -
L-homoserine:NADP+ oxidoreductase | NADP+ + L-Homoserine <-> NADPH + H+ + L-Aspartate 4-semialdehyde | cytoplasm | 1.1.1.3 | CAC0998 | -
NaN | NADPH + H+ + Methylglyoxal <-> NADP+ + Hydroxyacetone | cytoplasm | 1.1.1.- | CAC3298|CAC3299 | -

Genes: CAC0673|CAC0674, CAC0278|CAC1810, Unassigned, CAC3420, CAC2945, CAC0999, CAC0015|CAC0089, CAC1235, CAC0998, CAC0022|CAC0568, CAC3298|CAC3299